#  fused 4'-phosphopantothenoylcysteine decarboxylase and phosphopantothenoylcysteine synthetase (Coenzyme A biosynthesis bifunctional protein coaBC, coaBC, UniProt P0ABQ0)

Organism: Escherichia coli K-12
EC: 4.1.1.36; 6.3.2.5
Copies in the complex: 12

## Reactions catalysed
D-4'-Phosphopantothenate + Cytidine triphosphate + L-Cysteine => Cytidine monophosphate + Pyrophosphate + Hydrogen Ion + 4'-Phosphopantothenoylcysteine
4'-Phosphopantothenoylcysteine + Hydrogen Ion => Carbon dioxide + 4'-phosphopantetheine

## Function
Catalyzes two steps in the biosynthesis of coenzyme A. In the first step cysteine is conjugated to 4'-phosphopantothenate to form 4-phosphopantothenoylcysteine, in the latter compound is decarboxylated to form 4'-phosphopantotheine.